Ortholog: Chlorovirus GIY-YIG catalytic domain-containing endonuclease
KEGG ortholog K27554
